# PR:Q94F62-1

Organism: Arabidopsis thaliana
Source: iPTMnet
Note: the organism is that of the substrates

Substrates (phosphorylation sites) (2):
- BAK1 (BRI1-associated receptor kinase): Y610 (PRO); PMID 20876109, 21350342
- BRI1 (Leucine-rich receptor-like protein kinase family protein): S1166 (PRO); S838 (PRO); S858 (PRO); T1180 (PRO); T846 (PRO); PMID 18694562
